Receptor: Epgn
Organism: Mus musculus
Protein name: Epigen

Ligands in cell-cell communication lists:
1. Egfr (Epidermal growth factor receptor): listed by Baccin 2020, OmniPath ligrecextra; most lists have ligand and receptor the other way round; membrane ligand; curators' verdict: not expressed; PMID 28988771